Equation: beta-D-GlcNAc-(1->4)-Mur2Ac(oyl-L-Ala-D-isoglutaminyl-L-Lys-D-Ala-D-Ala)-di-trans,octa-cis-undecaprenyl diphosphate + glycyl-tRNA(Gly) = beta-D-GlcNAc-(1->4)-Mur2Ac(oyl-L-Ala-D-isoglutaminyl-L-Lys-(N(6)-Gly)-D-Ala-D-Ala)-di-trans,octa-cis-undecaprenyl diphosphate + tRNA(Gly) + H(+)
Left side:
- beta-D-GlcNAc-(1->4)-Mur2Ac(oyl-L-Ala-D-isoglutaminyl-L-Lys-D-Ala-D-Ala)-di-trans,octa-cis-undecaprenyl diphosphate [undecaprenyldiphospho-N-acetyl-(N-acetylglucosaminyl)muramoyl-L-alanyl-D-isoglutaminyl-L-lysyl-D-alanyl-D-alanine(2−)]: CHEBI:62233; formula C94H155N9O25P2, charge -2; SMILES CC(=O)N[C@H]1[C@H](O[C@H]2[C@H](O[C@H](C)C(=O)N[C@@H](C)C(=O)N[C@H](CCC(=O)N[C@@H](CCCC[NH3+])C(=O)N[C@H](C)C(=O)N[C@H](C)C(=O)[O-])C(N)=O)[C@@H](NC(C)=O)[C@@H](OP(=O)([O-])OP(=O)([O-])OC/C=C(/C)CC/C=C(/C)CC/C=C(/C)CC/C=C(/C)CC/C=C(/C)CC/C=C(/C)CC/C=C(/C)CC/C=C(/C)CC/C=C(\C)CC/C=C(\C)CCC=C(C)C)O[C@@H]2CO)O[C@H](CO)[C@@H](O)[C@@H]1O
- glycyl-tRNA(Gly): GENERIC:9683; reactive part 3'-glycyladenylyl group (CHEBI:78522)
Right side:
- beta-D-GlcNAc-(1->4)-Mur2Ac(oyl-L-Ala-D-isoglutaminyl-L-Lys-(N(6)-Gly)-D-Ala-D-Ala)-di-trans,octa-cis-undecaprenyl diphosphate [undecaprenyldiphospho-N-acetyl-(N-acetylglucosaminyl)muramoyl-L-alanyl-D-isoglutaminyl-(glycyl)-L-lysyl-D-alanyl-D-alanine(2−)]: CHEBI:62234; formula C96H158N10O26P2, charge -2; SMILES CC(=O)N[C@H]1[C@H](O[C@H]2[C@H](O[C@H](C)C(=O)N[C@@H](C)C(=O)N[C@H](CCC(=O)N[C@@H](CCCCNC(=O)C[NH3+])C(=O)N[C@H](C)C(=O)N[C@H](C)C(=O)[O-])C(N)=O)[C@@H](NC(C)=O)[C@@H](OP(=O)([O-])OP(=O)([O-])OC/C=C(/C)CC/C=C(/C)CC/C=C(/C)CC/C=C(/C)CC/C=C(/C)CC/C=C(/C)CC/C=C(/C)CC/C=C(/C)CC/C=C(\C)CC/C=C(\C)CCC=C(C)C)O[C@@H]2CO)O[C@H](CO)[C@@H](O)[C@@H]1O
- tRNA(Gly): GENERIC:9664; reactive part AMP 3'-end residue (CHEBI:78442)
- H(+) [hydron]: CHEBI:15378; formula H, charge 1; SMILES [H+]
Reaction SMILES (left to right): CC(=O)N[C@H]1[C@H](O[C@H]2[C@H](O[C@H](C)C(=O)N[C@@H](C)C(=O)N[C@H](CCC(=O)N[C@@H](CCCC[NH3+])C(=O)N[C@H](C)C(=O)N[C@H](C)C(=O)[O-])C(N)=O)[C@@H](NC(C)=O)[C@@H](OP(=O)([O-])OP(=O)([O-])OC/C=C(/C)CC/C=C(/C)CC/C=C(/C)CC/C=C(/C)CC/C=C(/C)CC/C=C(/C)CC/C=C(/C)CC/C=C(/C)CC/C=C(\C)CC/C=C(\C)CCC=C(C)C)O[C@@H]2CO)O[C@H](CO)[C@@H](O)[C@@H]1O.*P(=O)([O-])OC[C@H]1O[C@@H](N2C=NC3=C(N)N=CN=C32)[C@H](O)[C@@H]1OC(=O)C[NH3+]>>CC(=O)N[C@H]1[C@H](O[C@H]2[C@H](O[C@H](C)C(=O)N[C@@H](C)C(=O)N[C@H](CCC(=O)N[C@@H](CCCCNC(=O)C[NH3+])C(=O)N[C@H](C)C(=O)N[C@H](C)C(=O)[O-])C(N)=O)[C@@H](NC(C)=O)[C@@H](OP(=O)([O-])OP(=O)([O-])OC/C=C(/C)CC/C=C(/C)CC/C=C(/C)CC/C=C(/C)CC/C=C(/C)CC/C=C(/C)CC/C=C(/C)CC/C=C(/C)CC/C=C(\C)CC/C=C(\C)CCC=C(C)C)O[C@@H]2CO)O[C@H](CO)[C@@H](O)[C@@H]1O.*P(=O)([O-])OC[C@H]1O[C@@H](N2C=NC3=C(N)N=CN=C32)[C@H](O)[C@@H]1O.[H+]
Status: approved, chemically balanced.

Enzymes curated in Swiss-Prot (14 proteins, 14 organisms):
- Staphylococcus aureus (strain NCTC 8325 / PS 47): femX (Q2FVZ4; experimental; PMID:15228543)
- Staphylococcus aureus: femX (P0C1Q0)
- Staphylococcus aureus (strain COL): femX (Q5HDU6)
- Staphylococcus aureus (strain MRSA252): femX (Q6GEH2)
- Staphylococcus aureus (strain MSSA476): femX (Q6G760)
- Staphylococcus aureus (strain MW2): femX (Q8NVA9)
- Staphylococcus aureus (strain Mu50 / ATCC 700699): femX (Q7A2M4)
- Staphylococcus aureus (strain N315): femX (Q7A447)
- Staphylococcus aureus (strain USA300): femX (Q2FEM9)
- Staphylococcus aureus (strain bovine RF122 / ET3-1): femX (Q2YYN5)
- Staphylococcus epidermidis (strain ATCC 12228 / FDA PCI 1200): femX (Q8CNE9)
- Staphylococcus epidermidis (strain ATCC 35984 / DSM 28319 / BCRC 17069 / CCUG 31568 / BM 3577 / RP62A): femX (Q5HLY6)
- Staphylococcus haemolyticus (strain JCSC1435): femX (Q4L8C6)
- Staphylococcus saprophyticus subsp. saprophyticus (strain ATCC 15305 / DSM 20229 / NCIMB 8711 / NCTC 7292 / S-41): femX (Q49ZI0)

Literature: PMID:15228543

Enzyme classification: EC 2.3.2.16, lipid II:glycine glycyltransferase
Cross-references: MetaCyc RXN-11295; KEGG R08776
Rhea entry RHEA:30435.
